Organism: Colletotrichum gloeosporioides (Anthracnose fungus) (Glomerella cingulata)

Member: Ubiquitin-conjugating enzyme E2-16 kDa, gene UBC1, UniProt O74196, EC 2.3.2.23
  S-ubiquitinyl-[E1 ubiquitin-activating enzyme]-L-cysteine + [E2 ubiquitin-conjugating enzyme]-L-cysteine = [E1 ubiquitin-activating enzyme]-L-cysteine + S-ubiquitinyl-[E2 ubiquitin-conjugating enzyme]-L-cysteine.
  Evidence for the pathway: by sequence model

Pathway: protein ubiquitination (protein modification) in Colletotrichum gloeosporioides (Anthracnose fungus) (Glomerella cingulata).
